# 2',3'-cyclic-nucleotide 3'-phosphodiesterase
EC 3.1.4.37
Class: Hydrolases > Acting on ester bonds > Phosphoric-diester hydrolases
Systematic name: nucleoside-2',3'-cyclic-phosphate 2'-nucleotidohydrolase
Also called: cyclic-CMP phosphodiesterase; 2',3'-cyclic AMP phosphodiesterase; cyclic 2',3'-nucleotide 3'-phosphodiesterase; cyclic 2',3'-nucleotide phosphodiesterase; 2',3'-cyclic nucleoside monophosphate phosphodiesterase; 2',3'-cyclic nucleotide 3'-phosphohydrolase; CNPase; 2',3'-cyclic nucleotide phosphohydrolase; 2':3'-cyclic nucleotide 3'-phosphodiesterase; 2':3'-CNMP-3'-ase

Reaction
  nucleoside 2',3'-cyclic phosphate + H2O = nucleoside 2'-phosphate

Reactions in KEGG
  2',3'-Cyclic nucleotide + H2O <=> Nucleoside 2'-phosphate (R03422)

Substrates
  nucleoside 2',3'-cyclic phosphate; H2O

Products
  nucleoside 2'-phosphate

Comment
  The brain enzyme acts on 2',3'-cyclic AMP more rapidly than on the UMP or CMP derivatives. An enzyme from liver acts on 2',3'-cyclic CMP more rapidly than on the purine derivatives; it also hydrolyses the corresponding 3',5'-cyclic phosphates, but more slowly. This latter enzyme has been called cyclic-CMP phosphodiesterase.

Orthologs
  2',3'-cyclic-nucleotide 3'-phosphodiesterase (CNP, K01121): human CNP
  2',3'-cyclic-nucleotide 3'-phosphodiesterase (CPD1, K15435): budding yeast CPD1

History
  EC 3.1.4.37 created 1976

References
  Drummond GI et al. Hydrolysis of ribonucleoside 2',3'-cyclic phosphates by a diesterase from brain. J Biol Chem 237:3535-3539 (1962)
  Helfman DM and Kuo JF. A homogeneous cyclic CMP phosphodiesterase hydrolyzes both pyrimidine and purine cyclic 2':3'- and 3':5'-nucleotides. J Biol Chem 257:1044-7 (1982) PMID:6274851
  Helfman DM et al. Purification to homogeneity and general properties of a novel phosphodiesterase hydrolyzing cyclic CMP and cyclic AMP. J Biol Chem 256:6327-34 (1981) PMID:6263914
  Kurihara T et al. Chemical, immunological and catalytic properties of 2':3'-cyclic nucleotide 3'-phosphodiesterase purified from brain white matter. Biochem J 195:153-7 (1981) PMID:6272743
  Nishizawa Y et al. Spectrophotometric assay, solubilization and purification of brain 2':3'-cyclic nucleotide 3'-phosphodiesterase. Biochem J 191:71-82 (1980) PMID:6258586
